A compound

## Reactions
- beta-D-Mannosylphosphodecaprenol + 1,6-alpha-D-Mannosyloligosaccharide <=> Decaprenol phosphate + this compound (R06046, EC 2.4.1.199)

Name of this compound: 1,6-alpha-D-Mannosyl-1,6-alpha-D-mannosyloligosaccharide
KEGG compound C04772
